Reaction: 2 (R)-3-Hydroxyacyl-[acyl-carrier protein] (MNXM738489) = 2 ACP (MNXM740696) + 3-3-HAAs (MNXM741825)
Not balanced or not checked.
Compounds:
- (R)-3-Hydroxyacyl-[acyl-carrier protein] (MNXM738489; seedM:cpd11836)
- ACP (MNXM740696; seedM:cpd11493)
- 3-3-HAAs (MNXM741825; seedM:cpd21992), C8H11O5*2, charge -1, SMILES [*]C[C@@H](O)CC(=O)O[C@H](C[*])CC(=O)[O-]

The same reaction in each source database:
- ModelSEED: 2 (R)-3-Hydroxyacyl-[acyl-carrier protein] = 2 ACP + 3-3-HAAs

Names: 3-(3-hydroxyalkanoyloxy)alkanoate synthase; RXN-11762.c

Source identifiers: ModelSEED rxn22122
MetaNetX MNXR176156
